Organism: Aspergillus nidulans (strain FGSC A4 / ATCC 38163 / CBS 112.46 / NRRL 194 / M139) (Emericella nidulans)

Sub-pathway: L-cysteine from L-serine
Step 1 of 2: Serine O-succinyltransferase, gene cysA, UniProt Q5AT15, EC 2.3.1.-
  succinyl-CoA + L-serine = O-succinyl-L-serine + CoA [RHEA:52820] PMID:28581482
  Location: Mitochondrion
  Function: Transfers a succinyl group from succinyl-CoA to L-serine, forming succinyl-L-serine. Also has weak serine acetyl transferase activity and homoserine succinyl transferase activity.
  Evidence for the pathway: curator inference (PMID:11021945, PMID:28581482)
Step 2 of 2: Cysteine synthase 1, gene cysB, UniProt P50867, EC 2.5.1.-, 2.5.1.47
  O-succinyl-L-serine + hydrogen sulfide = L-cysteine + succinate [RHEA:53816]
  O-acetyl-L-serine + hydrogen sulfide = L-cysteine + acetate [RHEA:14829] PMID:17482430
  Cofactors: pyridoxal 5'-phosphate
  Location: Mitochondrion
  Function: Catalyzes the conversion of O-succinyl-L-serine into cysteine, the last step in the cysteine biosynthesis pathway (By similarity). Can also use O-acetyl-L-serine (PubMed:17482430).
  Evidence for the pathway: curator inference (PMID:17482430)

Pathway: L-cysteine biosynthesis (amino-acid biosynthesis) in Aspergillus nidulans (strain FGSC A4 / ATCC 38163 / CBS 112.46 / NRRL 194 / M139) (Emericella nidulans).
